rasl11b (ZFIN:ZDB-GENE-040426-793)
GO-CAM causal activity model. Organism: Danio rerio.

Annotated activities:
- rasl11b acts causally upstream of or within mesendoderm development [genetic interaction: PMID 18197245]